# DNAJC5 (DnaJ heat shock protein family (Hsp40) member C5)

Organism: Homo sapiens
Source: PhosphoSitePlus regulatory sites

Modified sites with a known effect (2):
- S10 phosphorylation: DQRQRSLsTSGESLY | function: molecular association, regulation | process: exocytosis, induced; apoptosis, inhibited | protein binding: 14-3-3 zeta (induced); 14-3-3 epsilon (induced); 14-3-3 gamma (induced); 14-3-3 eta (induced); HSP70 (induced) | note: maintain normal conformation of SNAP25, protect dopaminergic neurons; modulate the rate of regulated exocytosis | PMID 18951872; 24956274; 29167402
- S34 phosphorylation: TSDDIKKsYRKLALK | domain DnaJ | function: molecular association, regulation | process: apoptosis, inhibited | protein binding: HSP70 (induced) | note: maintain normal conformation of SNAP25, protect dopaminergic neurons | PMID 29167402

Protein type: Vesicle
UniProt: Q9H3Z4
